Antioxidant Protection of NADPH-Depleted Oligodendrocyte Precursor Cells Is Dependent on Supply of Reduced Glutathione.
Antioxidant Protection of NADPH-Depleted Oligodendrocyte Precursor Cells Is Dependent on Supply of Reduced Glutathione. Ewa Kilanczyk, et al. ASN Neuro. 2016 Jul-Aug;8(4):1759091416660404. PMC4962338, F6

A hypothetical model proposing maintenance of glutathione homeostasis as a common effector for various interventions that support the survival of NADPH-depleted OPCs including physiological levels of DHEA, stimulation of GPER or activation of the cAMP pathway. Increased de-novo glutathione synthesis or its lower use may, at least temporarily, provide sufficient supply of reduced glutathione (GSH) despite disruption of the NDAPH-dependent reduction of oxidized glutathione (GSSG). In this way, the requirement of NADPH (and the PPP) for maintenance of redox homeostasis can be bypassed, and OPCs may survive the metabolic stress. We propose that such a protective mechanism may promote white matter sparing or repair following central nervous system injuries that are associated with oxidative stress-mediated death of OLs/OPCs. At least some of these insults may directly affect NADPH supply by lowering activity of PPP (see the Discussion section for more details).

Automatic matches of the figure's words to Homo sapiens gene names (unchecked): PDE6C, PDE4A, PDE6A, GPER1, PDE7A, PDE1C, PDE2A, PDE4D, PDE3B, PDE10A, PDE4C, PDE3A, PDE9A, PDE1B, PDE8A, PDE8B, PDE7B, PDE6B, PDE4B, PDE11A, PDE1A
